PDE6G (Homo sapiens): relations recorded in KEGG
Pathway Commons derived these pairs by rule from the database's reactions. Any PMIDs belong to those reactions, and may not test the pair.

PDE6G catalyses a step that precedes the step catalysed by ACSL4; ACSM5; ACSS2; ADPGK; ASNS; ASS1; CARNS1; FBP1; HLCS; LIPT1; NADSYN1; PPCS; SEPHS1; SLC27A5.